LY6G6C: pathway-derived functional interactions
Reactome functional interaction network. Organism: Homo sapiens.

- LY6G6C is acted on by [catalysis] GPLD1.